Kinetic measurements of one enzymatic reaction
Azospirillum brasilense: L-arabinose 1-dehydrogenase [NAD(P)+] (EC 1.1.1.376), araA (Q53TZ2). Source: Cloning, expression, and characterization of bacterial L-arabinose 1-dehydrogenase involved in an alternative pathway of L-arabinose metabolism (PMID 16326697).
  forward direction; rate law Michaelis-Menten; pH 9, 30 °C; kcat/Km(D-Galactose) 1.33e+04 ± 266.7 M^-1 s^-1, kcat 19.83 ± 1.5 s^-1, Km(D-Galactose) 0.00149 ± 0.00014 M, concentration(D-Galactose) 0.0001 to 0.005 M, Vmax 0.0003967 ± 1.667e-06 katal g^-1, concentration(NAD+) 0.001 M
Pseudomonas reinekei: aldose 1-dehydrogenase (EC 1.1.1.121). Source: D-Fucose metabolism in a pseudomonad. I. Oxidation of D-fucose to D-fucono- -lactone by a D-aldohexose dehydrogenase (PMID 4335867).
  forward direction; rate law Michaelis-Menten; pH 8.1, 25 °C; Km(D-Galactose) 0.0016 M, concentration(NAD+) 0.002 M

Reaction: NAD+ + D-Galactose <-> NADH + H+ + D-Galactono-1,4-lactone (SABIO-RK)